MNXR102469: Delta5 desaturase (18:1(9Z)/18:3(5Z,9Z,12Z)) (PE)

Reaction: 2 NADH (MNXM10) + Phosphatidylethanolamine (18:1(9Z)/18:2(9Z,12Z)) (MNXM146447) + O2 (MNXM735438) = Phosphatidylethanolamine (18:1(9Z)/18:3(5Z,9Z,12Z)) (MNXM145871) + 2 NAD(+) (MNXM8) + 2 H2O (WATER)
Not balanced or not checked.
Compounds:
- NADH (MNXM10; chebi:57945), C21H27N7O14P2, charge -2, SMILES NC(=O)C1=CN([C@@H]2O[C@H](COP(=O)([O-])OP(=O)([O-])OC[C@H]3O[C@@H](N4C=NC5=C4N=CN=C5N)[C@H](O)[C@@H]3O)[C@@H](O)[C@H]2O)C=CC1
- Phosphatidylethanolamine (18:1(9Z)/18:2(9Z,12Z)) (MNXM146447; biggM:pe1819Z1829Z12Z)
- O2 (MNXM735438; chebi:15379), O2, charge 0, SMILES O=O
- Phosphatidylethanolamine (18:1(9Z)/18:3(5Z,9Z,12Z)) (MNXM145871; biggM:pe1819Z1835Z9Z12Z)
- NAD(+) (MNXM8; chebi:57540), C21H26N7O14P2, charge -1, SMILES NC(=O)C1=CC=C[N+]([C@@H]2O[C@H](COP(=O)([O-])OP(=O)([O-])OC[C@H]3O[C@@H](N4C=NC5=C4N=CN=C5N)[C@H](O)[C@@H]3O)[C@@H](O)[C@H]2O)=C1
- H2O (WATER; mnx:WATER), H2O, charge 0, SMILES [H]O[H]

The same reaction in each source database:
- BiGG PED5DS1819Z1835Z9Z12Z (Delta5 desaturase (18:1(9Z)/18:3(5Z,9Z,12Z)) (PE)): 2 H2O H2O + 2 Nicotinamide adenine dinucleotide + Phosphatidylethanolamine (18:1(9Z)/18:3(5Z,9Z,12Z)) = 2 Nicotinamide adenine dinucleotide - reduced + O2 O2 + Phosphatidylethanolamine (18:1(9Z)/18:2(9Z,12Z))
- ModelSEED rxn35013 (delta5 desaturase (18:1(9Z)/18:3(5Z,9Z,12Z)) (PE); R_PED5DS1819Z1835Z9Z12Z): 2 NADH + O2 + 2 H+ + phosphatidylethanolamine (18:1(9Z)/18:2(9Z,12Z)) = 2 H2O + 2 NAD + phosphatidylethanolamine (18:1(9Z)/18:3(5Z,9Z,12Z))
